MNXR174271: ribonuclease P

Reaction: a tRNA precursor with a 5' extension and a short 3' extension (MNXM6226) = ssRNAs (MNXM733352) + a tRNA precursor with a short 3' extension (MNXM8464)
Not balanced or not checked.
Compounds:
- a tRNA precursor with a 5' extension and a short 3' extension (MNXM6226; metacycM:CPD0-2352)
- ssRNAs (MNXM733352; seedM:cpd28540), C15H21O22P4*5, charge -4, SMILES [*]OP(=O)([O-])OC[C@H]1O[C@@H]([*])[C@H](O)[C@@H]1OP(=O)([O-])OC[C@H]1O[C@@H]([*])[C@H](O)[C@@H]1OP(=O)([O-])OC[C@H]1O[C@@H]([*])[C@H](O)[C@@H]1OP(=O)([O-])O[*]
- a tRNA precursor with a short 3' extension (MNXM8464; metacycM:CPD0-2353)
EC numbers: 3.1.26.5 (ribonuclease P)

The same reaction in each source database:
- ModelSEED rxn17834 (ribonuclease P; 3.1.26.5-RXN.c; RNase P): CPD0-2352 = CPD0-2353 + ssRNAs
- ModelSEED rxn17835 (ribonuclease P; 3.1.26.5-RXN.p; RNase P): CPD0-2352 = CPD0-2353 + ssRNAs
